Organism: Homo sapiens
Category: Metabolite Pathway / Drug Action

Compounds and other labels in the diagram:
Etodolac

Pathway: Etodolac Drug Metabolism Action Pathway (SMP0143192)